EC 4.2.2.10: pectin lyase (BRENDA) (part 4 of 5)
Reaction: [6-O-methyl-alpha-D-GalpA]n = [6-O-methyl-alpha-D-GalpA]m + 4-deoxy-6-O-methyl-alpha-D-galact-4-enuronosy-[6-O-methyl-alpha-D-GalpA]n-m-1

pH optimum:
- a bell shaped pH profile at low substrate concentrations, shifts of the pH optimum to more basic values upon increasing substrate concentrations accompanied by deviation of the profile from a bell shaped curve; Aspergillus niger [Van Houdenhoven 1975]
- 10; Alkalihalobacillus clausii [Li 2012]
- 10.5; Penicillium viridicatum [Yadav 2009b]
- 10.5-11; Thermoascus aurantiacus [Martins 2002]
- 4.5 (partially purified enzyme from agro-industrial residues); Aspergillus brasiliensis [Pili 2018]
- 4.6 (assay at); Aspergillus niger [Taragano 2001]
- 4.8; Aspergillus niger [Naidu 1999]
- 5; Curvularia inaequalis, Penicillium canescens, Penicillium paxilli, Aspergillus ficuum, Aspergillus niger [Afifi 2002, Semenova 2006, Yadav 2009b, Xu 2015]
- 5 (assay at); Aspergillus japonicus [Semenova 2003]
- 5 (mutant D186N); Aspergillus niger [Sanchez-Torres 2003]
- 5 (optimum pH for free pectin lyase and immobilized pectin lyase on CIM-disk epoxy monolith); Aspergillus japonicus [Delattre 2008]
- 5-5.5; Penicillium canescens [Sinitsyna 2007]
- 5-6; Penicillium paxilli [Szajer 1982]
- 5.2 (soluble enzyme); Aspergillus niger [Hanisch 1978]
- 5.5; Penicillium velutinum, Aspergillus niger, Aspergillus sojae, Penicillium canescens, Ilyonectria destructans [Fawzi 2009, Yadav 2009b, Sathiyaraj 2011]
- 5.5 (partially purified enzyme from synthetic medium); Aspergillus brasiliensis [Pili 2018]
- 5.5 (pectin, addition of 50 mM Ca2+ shifts the pH-optimum to pH 7.0); Aspergillus sojae [Ishii 1972]
- 5.5-6.5; Aspergillus niger [Ortega 2004]
- 5.6 (soluble enzyme form); Aspergillus japonicus [Dinnella 1995]
- 6; Bacillus sp. (in: Bacteria), Aspergillus japonicus, Bacillus pumilus, Talaromyces purpureogenus [Jong-Chon 1998, Yadav 2009b, Nadaroglu 2010, Perez-Fuentes 2014]
- 6 (assay at); Aspergillus niger [van Alebeek 2002]
- 6 (glycosylated and nonglycosylated enzyme); Aspergillus oryzae [Kitamoto 2001]
- 6 (pectin, Ca2+ shifts the pH-optimum to pH 7.0); Aspergillus japonicus [Ishii 1975]
- 6 (wild-type enzyme); Aspergillus niger [Sanchez-Torres 2003]
- 6.2 (and a second optimum at pH 6.9, immobilized enzyme); Aspergillus niger [Hanisch 1978]
- 6.4; Debaryomyces nepalensis [Gummadi 2006a]
- 6.6; Pseudomonas marginalis [Papi 2003]
- 6.9 (and a second optimum at pH 6.2, immobilized enzyme); Aspergillus niger [Hanisch 1978]
- 7; Penicillium expansum, Rhizoctonia solani, Oidiodendron echinulatum [Silva 1993, Yadav 2009b, Yadav 2012]
- 7 (highly esterified pectin); Aspergillus sojae [Ishii 1972]
- 7 (immobilized enzyme form); Aspergillus japonicus [Dinnella 1995]
- 7 (polymethyl polygalacturonate methyl glycoside); Aspergillus japonicus [Ishii 1975]
- 7.2; Aspergillus niger [Yadav 2004]
- 7.5; Rhizopus arrhizus [Yadav 2009b]
- 7.5 (endo-PL of lemon and orange isolates); Syncephalastrum racemosum [Babu 2006]
- 7.9; Paenibacillus amylolyticus [Sakiyama 2001, Yadav 2009b]
- 8; Pectobacterium carotovorum, Rhizoctonia solani, Pseudomonas marginalis, Bacillus sp. (in: Bacteria), Penicillium oxalicum, Penicillium sp., Aspergillus terricola, Aspergillus flavus, Cystofilobasidium capitatum, Globisporangium splendens, Pectobacterium aroidearum, Hylocereus polyrhizus, Aspergillus niger [Itoh 1982, Bugbee 1990, Nikaidou 1995, Kashyap 2000, Yadav 2007, Adejuwon 2007b, Yadav 2008a, Yadav 2008b, Yadav 2009b, Amid 2014, Yadav 2014, Poturcu 2017]
- 8 (assay at); Pectobacterium carotovorum subsp. carotovorum [Nguyen 2002]
- 8 (endo-PL from mosambi isolate); Syncephalastrum racemosum [Babu 2006]
- 8 (mutants D221N and D186N/D221N); Aspergillus niger [Sanchez-Torres 2003]
- 8-8.2; Erwinia aroidea [Kamimiya 1974]
- 8.5; Pseudomonas marginalis, Aspergillus oryzae, Lasiodiplodia theobromae, Pseudomonas fluorescens [Sone 1988, Lim 1983, Adejuwon 2007a, Yadav 2009b]
- 8.5 (enzyme from culture in orange waste); Aspergillus giganteus [Pedrolli 2010]
- 8.5-9; Aspergillus giganteus [Pedrolli 2009]
- 8.8 (enzyme form PL I, sodium polypectate medium); Colletotrichum lindemuthianum [Wijesundera 1984]
- 9; Penicillium italicum, Fusarium lateritium [Alana 1991, Yadav 2009b, Yadav 2017]
- 9 (enzyme from culture in citrus pectin); Aspergillus giganteus [Pedrolli 2010]
- 9 (purified pectin lyase); Penicillium citrinum [Yadav 2009a]
- 9.3 (enzyme form PL I, cell wall medium); Colletotrichum lindemuthianum [Wijesundera 1984]
- 9.3-9.8; Colletotrichum lindemuthianum [Yadav 2009b]
- 9.5; Fusarium oxysporum [Guevara 1996, Yadav 2009b]
- 9.8 (enzyme form PL II, sodium polypectate medium or cell wall medium); Colletotrichum lindemuthianum [Wijesundera 1984]

pH range:
- 3-11 (more than 90% of maximum activity within); Aspergillus flavus [Yadav 2014]
- 4-10; Aspergillus flavus [Yadav 2008b]
- 4-6.5 (50% of maximal activity at pH 4.0 and pH 6.5); Aspergillus japonicus [Semenova 2003]
- 4-9; Aspergillus terricola [Yadav 2008a]
- 4-9 (the enzyme retains approximately 100% of its maximum activity for 24 h in a buffer of pH range 4.0-9.0); Aspergillus terricola [Yadav 2008a]
- 4.3-5.5; Aspergillus niger [Xu 2015]
- 4.3-6.3 (pH 4.3: about 50% of maximal activity, pH 6.3: about 50% of maximal activity); Penicillium canescens [Sinitsyna 2007]
- 4.8-8.3 (pH 4.8: about 35% of maximal activity, pH 8.3: about 55% of maximal activity); Penicillium expansum [Silva 1993]
- 5-7.5 (pH 5: 55% of maximal activity, pH 7.5: 35% of maximal activity); Bacillus sp. (in: Bacteria) [Jong-Chon 1998]
- 5-8; Aspergillus niger, Talaromyces verruculosus [Sanchez-Torres 2003, Gusakov 2002]
- 5-8 (enzyme prefers the acidic pH range, higher activity at pH 5.0); Penicillium canescens [Gusakov 2002]
- 7-9 (pH 7.0: about 45% loss of activity, pH 9.0: about 90% of maximal activity); Penicillium sp. [Adejuwon 2007b]
- 7-9 (pH 7.0: about 45% of maximal activity, pH 9.0: about 70% of maximal activity); Lasiodiplodia theobromae [Adejuwon 2007a]
- 8-8.5 (citrus pectin, Tris-HCl buffer); Pseudomonas fluorescens [Schlemmer 1987]
- 8.5-10 (pH 8.5: about 30% of maximal activity, pH 10: about 60% of maximal activity, enzyme form PL I, polypectate culture filtrate); Colletotrichum lindemuthianum [Wijesundera 1984]
- 8.5-10.5 (pH 8.5: about 50% of maximal activity, pH 10.5: about 40% of maximal activity, enzyme form PL II, polypectate culture filtrate); Colletotrichum lindemuthianum [Wijesundera 1984]
- 9-10 (more than 98% of maximum activity); Fusarium lateritium [Yadav 2017]
- 9-10.5 (more than 50% of maximum activity within); Alkalihalobacillus clausii [Li 2012]
- 9-12 (the enzyme retains activity in the pH 9.0-12.0 range when exposed for 24 h); Penicillium citrinum [Yadav 2009a]

Temperature optimum:
- 30 °C; Ilyonectria destructans [Sathiyaraj 2011]
- 30 °C (assay at); Aspergillus niger [Sanchez-Torres 2003, van Alebeek 2002]
- 30 °C (assay at, optimal temperature of induction by mitomycin C in cells); Pectobacterium carotovorum subsp. carotovorum [Nguyen 2002]
- 30 °C (endo-PL from orange and mosambi isolate); Syncephalastrum racemosum [Babu 2006]
- 30 °C (native enzyme); Pseudomonas marginalis [Papi 2003]
- 30 °C (optimum temperature for free pectin lyase and immobilized pectin lyase on CIM-disk epoxy monolith); Aspergillus japonicus [Delattre 2008]
- 35 °C; Aspergillus niger, Debaryomyces nepalensis, Penicillium sp., Penicillium paxilli [Naidu 1999, Gummadi 2006a, Adejuwon 2007b, Yadav 2009b]
- 35 °C (endo-PL from lemon isolate); Syncephalastrum racemosum [Babu 2006]
- 35-40 °C; Penicillium paxilli, Aspergillus niger [Szajer 1982, Ortega 2004]
- 37 °C (partially purified enzyme from synthetic medium); Aspergillus brasiliensis [Pili 2018]
- 37 °C (recombinant His-tagged enzyme); Pseudomonas marginalis [Papi 2003]
- 38 °C (assay at); Aspergillus niger [Taragano 2001]
- 40 °C; Erwinia aroidea, Bacillus sp. (in: Bacteria), Paenibacillus amylolyticus, Cystofilobasidium capitatum, Lasiodiplodia theobromae, Aspergillus oryzae, Pectobacterium aroidearum, Aspergillus niger, Fusarium lateritium [Kamimiya 1974, Jong-Chon 1998, Sakiyama 2001, Nakagawa 2005, Adejuwon 2007a, Yadav 2009b, Poturcu 2017, Yadav 2017]
- 40 °C (assay at); Aspergillus japonicus, Talaromyces verruculosus, Penicillium canescens [Semenova 2003, Gusakov 2002]
- 40-45 °C; Penicillium expansum [Silva 1993]
- 43 °C; Aspergillus niger [Xu 2015]
- 45 °C; Curvularia inaequalis, Aspergillus niger, Penicillium expansum [Afifi 2002, Yadav 2004, Yadav 2009b]
- 50 °C; Penicillium oxalicum, Aspergillus terricola, Aspergillus flavus, Penicillium velutinum, Aspergillus giganteus, Penicillium citrinum, Rhizopus arrhizus, Fusarium oxysporum, Penicillium italicum, Aspergillus ficuum, Penicillium viridicatum, Talaromyces purpureogenus, Oidiodendron echinulatum [Yadav 2007, Yadav 2008a, Yadav 2008b, Fawzi 2009, Pedrolli 2009, Yadav 2009a, Yadav 2009b, Pedrolli 2010, Perez-Fuentes 2014, Yadav 2012]
- 50 °C (activity increases up to 50°C); Penicillium italicum [Alana 1991]
- 50 °C (at pH 8.0); Fusarium oxysporum [Guevara 1996]
- 50 °C (glycosylated and nonglycosylated enzyme); Aspergillus oryzae [Kitamoto 2001]
- 50-55 °C; Aspergillus oryzae [Lim 1983]
- 55 °C; Aspergillus japonicus, Aspergillus flavus [Yadav 2009b, Yadav 2014]
- 55 °C (assay of 10 min); Aspergillus japonicus [Ishii 1975]
- 55 °C (partially purified enzyme from agro-industrial residues); Aspergillus brasiliensis [Pili 2018]
- 60 °C; Bacillus sp. (in: Bacteria), Penicillium canescens, Bacillus pumilus, Alkalihalobacillus clausii [Kashyap 2000, Sinitsyna 2007, Yadav 2009b, Nadaroglu 2010, Li 2012]
- 62-64 °C; Penicillium canescens [Semenova 2006]
- 65 °C; Thermoascus aurantiacus [Martins 2002]
- 75 °C; Hylocereus polyrhizus [Amid 2014]

Temperature range:
- 10-40 °C (10°C: high activity, 40°C: optimum); Cystofilobasidium capitatum [Nakagawa 2005]
- 20-50 °C (20°C: about 50% of maximal activity, 45°C: about 65% of maximal activity, 50°C: about 35% of maximal activity); Penicillium paxilli [Szajer 1982]
- 20-55 °C (20°C: about 40% of maximal activity, 55°C: about 70% of maximal activity); Penicillium expansum [Silva 1993]
- 30-50 °C (30°C: about 45% of maximal activity, 50°C: about 80% of maximal activity); Bacillus sp. (in: Bacteria) [Jong-Chon 1998]
- 30-50 °C (30°C: about 55% of maximal activity, 50°C: about 50% of maximal activity); Lasiodiplodia theobromae [Adejuwon 2007a]
- 30-65 °C (30°C: about 45% of maximal activity, 65°C: about 35% of maximal activity); Aspergillus japonicus [Ishii 1975]
- 40-60 °C; Bacillus sp. (in: Bacteria) [Kashyap 2000]
- 40-65 °C (40°C: about 50% of maximal activity, 65°C: about 70% of maximal activity); Penicillium canescens [Sinitsyna 2007]
- 55-65 °C (more than 60% of maximum activity within); Alkalihalobacillus clausii [Li 2012]

pI:
- pI of the proteins contained in the partially purified enzyme preparation, isoelectric focusing; Paenibacillus macerans [Kemenova 2000]
- 4.2 (isoelectric focusing); Aspergillus japonicus [Semenova 2003]
- 5; Penicillium oxalicum [Yadav 2007]
- 6 (calculated from sequence); Penicillium canescens [Sinitsyna 2007]
- 6.7 (isoelectric focusing); Penicillium canescens [Yadav 2009b]
- 6.7 (isoelectrofocusing); Penicillium canescens [Sinitsyna 2007]
- 7.7 (isoelectric focusing); Aspergillus japonicus [Yadav 2009b]
- 8 (isoelectric focusing); Globisporangium splendens [Yadav 2009b]
- 8.6 (isoelectric focusing); Penicillium italicum [Yadav 2009b]
- 9.1 (calculated); Colletotrichum lindemuthianum [Lara-Marquez 2011]
- 9.4 (isoelectric focusing); Pseudomonas fluorescens [Yadav 2009b]

pH stability:
- 1.5 (30°C, 24 h, 46% loss of activity); Aspergillus sojae [Ishii 1972]
- 10.5 (4°C, 313 h, 7% loss of activity); Penicillium italicum [Alana 1991]
- 3 (4°C, 24 h, 50% loss of activity); Penicillium paxilli [Szajer 1982]
- 3 (4°C, 313 h, 39% loss of activity); Penicillium italicum [Alana 1991]
- 3-11; Hylocereus polyrhizus [Amid 2014]
- 3-6 (1 h, 37°C, more than 70% residual activity); Aspergillus niger [Xu 2015]
- 3.9 (minimum deactivation rate constant at pH 3.9 and 29°C, deactivation process is modelled as first-order kinetics); Aspergillus niger [Naidu 2003]
- 4 (30% loss of activity after 3 h at 40°C. 60% loss of activity after 3 h at 50°C, complete loss of activity after 30-40 min); Penicillium canescens [Sinitsyna 2007]
- 4 (4°C, 24 h, 70% loss of activity); Bacillus sp. (in: Bacteria) [Jong-Chon 1998]
- 4-10 (the enzyme is stable for 24 h in the pH range 4.0-10.0); Aspergillus flavus [Yadav 2008b]
- 4-5 (30°C, stable); Aspergillus japonicus [Ishii 1975]
- 4-7 (4°C or 30°C, stable); Aspergillus sojae [Ishii 1972]
- 4-8.5 (30 min, 40°C, stable); Aspergillus oryzae [Lim 1983]
- 5 (4°C, 24 h, stable); Penicillium paxilli, Bacillus sp. (in: Bacteria) [Szajer 1982, Jong-Chon 1998]
- 5 (60°C, 80% loss of activity after 1 h); Penicillium canescens [Sinitsyna 2007]
- 5-6 (highest stability, 20% loss of activity after 3 h at 40°C. 40% loss of activity after 3 h at 50°C); Penicillium canescens [Sinitsyna 2007]
- 5-7 (stable for 24 h); Fusarium lateritium [Yadav 2017]
- 5-8.8 (2 h, stable); Lachnospira multipara [Silley 1986]
- 5.2-8.1 (stable); Pseudomonas marginalis [Nikaidou 1995]
- 5.5-6 (good stability at pH 5.5-6.0); Penicillium velutinum [Fawzi 2009]
- 6 (4°C, 24 h, about 20% loss of activity); Bacillus sp. (in: Bacteria) [Jong-Chon 1998]
- 6 (60°C, complete loss of activity after 30-40 min); Penicillium canescens [Sinitsyna 2007]
- 6 (inactivation above pH 6); Aspergillus niger [Van Houdenhoven 1975]
- 6 (reversible inactivation above); Aspergillus niger [Kester 1994]
- 6-10 (high stability is observed at room temperature from pH 6.0 to 10.0 with more than 85% of enzyme activity preserved); Aspergillus giganteus [Pedrolli 2009]
- 6-10 (room temperature, 24 h, more than 85% of initial activity); Aspergillus giganteus [Pedrolli 2010]
- 6-9 (enzyme is optimally stable at pH 7.5-8.5, 50% activity at neutral pH, complete loss of activity occurs below pH 6.0 and above pH 9.0); Bacillus sp. (in: Bacteria) [Kashyap 2000]
- 7 (4°C, 24 h, about 30% loss of activity); Bacillus sp. (in: Bacteria) [Jong-Chon 1998]
- 7 (4°C, 24 h, about 35% loss of activity); Penicillium paxilli [Szajer 1982]
- 7-8.5 (30°C, 36 h, no appreciable loss of activity); Erwinia aroidea [Kamimiya 1974]
- 7.5-9.5 (good stability); Rhizopus arrhizus [Hamdy 2006]
- 8 (4°C, 24 h, about 60% loss of activity); Penicillium paxilli [Szajer 1982]
- 8 (4°C, 24 h, about 95% loss of activity); Bacillus sp. (in: Bacteria) [Jong-Chon 1998]
- 8-11; Alkalihalobacillus clausii [Li 2012]
- 9 (4°C, 24 h, complete loss of activity); Penicillium paxilli [Szajer 1982]

Thermal stability:
- Ca2+ increases thermal stability; Bacillus sp. (in: Bacteria) [Jong-Chon 1998]
- immobilization appreciably enhances stability in the temperature range 25°C-45°C; Aspergillus japonicus [Dinnella 1995]
- 10-50 °C (stable for 30 min); Fusarium lateritium [Yadav 2017]
- 20 °C (room temperature, 5 min, 30% loss of activity); Pseudomonas fluorescens [Schlemmer 1987]
- 22 °C (pH-range 6.0-10, 24 h, more than 85% of initial activity); Aspergillus giganteus [Pedrolli 2010]
- 25 °C (t1/2 for soluble enzyme: 6 h, t1/2 for the immobilized enzyme: more than 30 days); Aspergillus japonicus [Dinnella 1995]
- 29 °C (minimum deactivation rate constant at pH 3.9 and 29°C, deactivation process is modelled as first-order kinetics); Aspergillus niger [Naidu 2003]
- 30 °C (3 h, stable); Lachnospira multipara [Silley 1986]
- 30 °C (pH 4-5, stable); Aspergillus japonicus [Ishii 1975]
- 30 °C (pH 7.0-8.5, 36 h, no appreciable loss of activity); Erwinia aroidea [Kamimiya 1974]
- 35 °C (t1/2 for soluble enzyme: 1 h, t1/2 for the immobilized enzyme: more than 22 days); Aspergillus japonicus [Dinnella 1995]
- 36 °C (10 min, 30% loss of activity); Pseudomonas fluorescens [Schlemmer 1987]
- 40 °C (15 min, stable up to); Penicillium paxilli [Szajer 1982]
- 40 °C (3 h, 7% loss of activity); Lachnospira multipara [Silley 1986]
- 40 °C (3 h, completely stable); Aspergillus japonicus [Semenova 2003]
- 40 °C (3 h, pH 5.0, retains 80% of basal activity); Penicillium canescens [Semenova 2006]
- 40 °C (30 min, pH 4.0-8.5., stable); Aspergillus oryzae [Lim 1983]
- 40 °C (pH 5.0-6.0, 3 h, 20% loss of activity, pH 4.0, 30% loss of activity after 3 h); Penicillium canescens [Sinitsyna 2007]
- 40 °C (pH 5.5, stable below 40°C); Aspergillus sojae [Ishii 1972]
- 40 °C (pH 8.5, 30 min, stable below); Pseudomonas marginalis [Nikaidou 1995]
- 40 °C (stable up to, for at least 30 min); Aspergillus flavus [Yadav 2014]
- 40 °C (the pectin lyase is completely stable up to 40°C when exposed for 1 h, above 40°C it starts loosing activity); Penicillium citrinum [Yadav 2009a]
- 42 °C (5 min, 30% loss of activity); Pseudomonas fluorescens [Schlemmer 1987]
- 43 °C (1 h, pH 5.0, 77% residual activity); Aspergillus niger [Xu 2015]
- 45 °C (40 min, stable up to); Penicillium expansum [Silva 1993]
- 45 °C (half-life 30 min); Aspergillus giganteus [Pedrolli 2010]
- 45 °C (rapid loss of activity); Pseudomonas marginalis [Nikaidou 1995]
- 45 °C (stable); Penicillium italicum [Alana 1991]
- 45 °C (stable up to); Paenibacillus amylolyticus [Sakiyama 2001]
- 45 °C (t1/2 for soluble enzyme: 0.5 h, t1/2 for the immobilized enzyme: more than 3 h); Aspergillus japonicus [Dinnella 1995]
- 45-50 °C (the pectin lyase activity shows thermal stability, with half-lives of 30 and 27 min when incubated at 45 and 50°C, respectively); Aspergillus giganteus [Pedrolli 2009]
- 50 °C (15 min, about 40% loss of activity); Penicillium paxilli [Szajer 1982]
- 50 °C (2 h, 25% loss of activity); Aspergillus japonicus [Ishii 1975]
- 50 °C (3 h, 22% loss of activity); Lachnospira multipara [Silley 1986]
- 50 °C (3 h, loss of 10% activity); Aspergillus japonicus [Semenova 2003]
- 50 °C (3 h, pH 5.0, retains 60% of basal activity); Penicillium canescens [Semenova 2006]
- 50 °C (3 h, stable up to); Talaromyces purpureogenus [Perez-Fuentes 2014]
- 50 °C (30 min, 68% residual activity); Alkalihalobacillus clausii [Li 2012]
- 50 °C (4 h, 40% loss of activity); Bacillus pumilus [Nadaroglu 2010]
- 50 °C (40 min, about 40% loss of activity); Penicillium expansum [Silva 1993]
- 50 °C (half-life 27 min); Aspergillus giganteus [Pedrolli 2010]
- 50 °C (pH 5.0-6.0, 3 h, 40% loss of activity. pH 4.0, 60% loss of activity after 3 h); Penicillium canescens [Sinitsyna 2007]
- 50 °C (pH 8.0, 30 min, stable up to); Aspergillus oryzae [Lim 1983]
- 50 °C (stable for at least 30 min); Oidiodendron echinulatum [Yadav 2012]
- 50-60 °C (the enzyme retains its full activity up to 50°C, and thereafter, activity decreased with increase in temperature, however 75% of the activity is lost after incubating the purified PNL at 60°C for 1 h); Aspergillus terricola [Yadav 2008a]
- 50-60 °C (the enzyme retains its full activity up to 50°C, and thereafter, activity decreases with increase in temperature, 75% of the activity is lost after incubating the purified PNL at 60°C for 1 h, the half-lives at 60, 70, 80, and 85°C are 7.03, 3.9, 1.8, and 0.89 min, respectively); Aspergillus terricola [Yadav 2008a]
- 50-70 °C (the enzyme does not loose activity up to 50°C if exposed for 1 h, addition of ammonium sulfate in the range of 0.1-2.0 M increases the thermostability of the enzyme with 0.6 and 1.8 M of ammonium sulfate providing complete stability at 60 and 70°C. respectively, 40% of activity is recovered after incubating the purified enzyme at 60°C for 1 h, while there is 12% of activity recovered after incubation at 70°C for 1 h); Aspergillus flavus [Yadav 2008b]
- 55 °C (half-life 5.71 and 80 h for pectin lyase produced in synthetic and agro-industrial medium, respectively); Aspergillus brasiliensis [Pili 2018]
- 60 °C (1 h, 50% loss of activity); Bacillus pumilus [Nadaroglu 2010]
- 60 °C (1 h, partially stable); Bacillus sp. (in: Bacteria) [Kashyap 2000]
- 60 °C (10 min, 75% loss of activity); Colletotrichum lindemuthianum [Wijesundera 1984]
- 60 °C (15 min, complete loss of activity); Penicillium paxilli [Szajer 1982]
- 60 °C (3 h, 49% loss of activity); Lachnospira multipara [Silley 1986]
- 60 °C (3 h, loss of 55% activity); Aspergillus japonicus [Semenova 2003]
- 60 °C (30 min, 32% loss of activity); Fusarium lateritium [Yadav 2017]
- 60 °C (60 min, complete loss of activity); Aspergillus japonicus [Ishii 1975]
- 60 °C (complete inactivation after 8 min); Penicillium expansum [Silva 1993]
- 60 °C (inactivation); Paenibacillus amylolyticus [Sakiyama 2001]
- 60 °C (pH 5.0, 80% loss of activity after 1 h. pH 6.0 or pH 4.0, complete loss of activity after 1 h); Penicillium canescens [Sinitsyna 2007]
- 60 °C (stable at acidic pH for 5 h); Thermoascus aurantiacus [Martins 2002]
- 65 °C (10 min, 80% loss of activity); Penicillium italicum [Alana 1991]
- 65 °C (10 min, complete loss of activity); Erwinia aroidea [Kamimiya 1974]
- 65 °C (midpoint of thermal inactivation is 65°C after 45 min of exposure); Penicillium velutinum [Fawzi 2009]
- 65 °C (t1/2 for soluble enzyme: 5 min, t1/2 for the immobilized enzyme: more than 5 min); Aspergillus japonicus [Dinnella 1995]
- 68 °C (pH 7.8, 5 min, 97% loss of activity); Pseudomonas fluorescens [Schlemmer 1987]
- 70 °C (10 min, complete loss of activity); Aspergillus japonicus, Aspergillus sojae [Ishii 1975, Ishii 1972]
- 70 °C (2 min, 67% loss of activity, 30 min, complete loss of activity); Lasiodiplodia theobromae [Adejuwon 2007a]
- 70 °C (complete inactivation after 6 min); Penicillium expansum [Silva 1993]
- 70 °C (half-inactivation time at pH 6.0 is 120 sec, half-inactivation time at pH 4.0 is 150 sec, half-inactivation time at pH 5.0 is 180 sec); Penicillium canescens [Sinitsyna 2007]
- 70 °C (midpoint of thermal inactivation); Rhizopus arrhizus [Hamdy 2006]
- 8 °C (stable for 1 h); Hylocereus polyrhizus [Amid 2014]
- 80 °C (10 min, complete inactivation); Penicillium italicum [Alana 1991]
- 80 °C (at a humidity of 2-3%, the enzyme preserves 95% of its initial activity after incubation during 7 min. At a humidity of 15%, enzyme half-inactivation time is 120 sec); Penicillium canescens [Sinitsyna 2007]

References:
[Wijesundera 1984] Wijesundera, R.L.C.; Bailey, J.A.; Byrde, R.J.W. Production of pectin lyase by Colletotrichum lindemuthianum in culture and in infected bean (Phaseolus vulgaris) tissue (1984), J. Gen. Microbiol., 130, 285-290.
[Silley 1986] Silley, P. The production and properties of a crude pectin lyase from Lachnospira multiparus (1986), Lett. Appl. Microbiol., 2, 29-31.
[Schlemmer 1987] Schlemmer, A.F.; Ware, C.F.; Keen, N.T. Purification and characterization of a pectin lyase produced by Pseudomonas fluorescens W51 (1987), J. Bacteriol., 169, 4493-4498.
[Sone 1988] Sone, H.; Sugiura, J.; Itoh, Y.; Izaki, K.; Takahshi, H. Production and properties of pectin lyase in Pseudomonas marginalis induced by mitomycin C (1988), Agric. Biol. Chem., 52, 3205-3207.
[Szajer 1982] Szajer, I.; Szajer, C. Pectin lyase of Penicillium paxilli (1982), Biotechnol. Lett., 4, 549-552.
[Itoh 1982] Itoh, Y.; Sugiura, J.; Izaki, K.; Takahashi, H. Enzymological and immunological properties of pectin lyases from bacteriocinogenic strains of Erwinia carotovora (1982), Agric. Biol. Chem., 46, 199-205.
[Bugbee 1990] Bugbee, W.M. Purification and characteristics of pectin lyase from Rhizoctonia solani (1990), Physiol. Mol. Plant Pathol., 36, 15-25.
[Ishii 1975] Ishii, S.; Yokotsuka, T. Purification and properties of pectin lyase from Aspergillus japonicus (1975), Agric. Biol. Chem., 39, 313-321.
[Kamimiya 1974] Kamimiya, S.; Nishiya, T.; Izaki, K.; Takahashi, H. Purification and properties of a pectin trans-eliminase in Erwinia aroideae formed in the presence of naldixic acid (1974), Agric. Biol. Chem., 38, 1071-1078.
[Ishii 1972] Ishii, S.; Yokotsuka, T. Purification and properties of pectin trans-eliminase from Aspergillus sojae (1972), Agric. Biol. Chem., 36, 146-153.
[Van Houdenhoven 1975] Van Houdenhoven, F.E.A. Studies on pectin lyase (1975), Mededelingen Landbouwhogeschool, Communications Agricultural University, 75-13, 1-100.
[Dinnella 1995] Dinnella, C.; Lanzarini, G.; Ercolessi, P. Preparation and properties of an immobilized soluble-insoluble pectinlyase (1995), Process Biochem., 30, 151-157.
[Nikaidou 1995] Nikaidou, N.; Naganuma, T.; Kamio, Y.; Izaki, K. Production, purification, and properties of a pectin lyase from Pseudomonas marginalis N6301 (1995), Biosci. Biotechnol. Biochem., 59, 323-324.
[Silva 1993] Silva, D.O.; Attwood, M.M.; Tempest, D.W. Partial purification and properties of pectin lyase from Penicillium expansum (1993), World J. Microbiol. Biotechnol., 9, 574-578.
[Alana 1991] Alana, A.; Llama, M.J.; Serra, J.L. Purification and some properties of the pectin lyase from Penicillium italicum (1991), FEBS Lett., 280, 335-340.
[Jong-Chon 1998] Jong-Chon, K.; Kim, H.Y.; Choi, Y.J. Production and characterization of acid-stable pectin lyase from Bacillus sp. PN33 (1998), J. Microbiol. Biotechnol., 8, 353-360.
[Guevara 1996] Guevara, M.A.; Gonzalez-Jaen, M.T.; Estevez, P. Pectin lyase from Fusarium oxysporum f. sp. radicis lycopersici: purification and characterization (1996), Prog. Biotechnol., 14, 747-760.
[Kester 1994] Kester, H.C.M.; Visser, J. Purification and characterization of pectin lyase B, a novel pectinolytic enzyme from Aspergillus niger (1994), FEMS Microbiol. Lett., 120, 63-68.
[Hanisch 1978] Hanisch, W.H.; Rickard, P.A.D.; Nyo, S. Poly(methoxygalacturonide) lyase immobilized via titanium onto solid supports (1978), Biotechnol. Bioeng., 20, 95-106.
[Lim 1983] Lim, J.Y.; Fujio, Y.; Ueda, S. Purification and characterization of pectinesterase and pectin lyase from Aspergillus oryzae A-3 (1983), J. Appl. Biochem., 5, 91-98.
[Semenova 2003] Semenova, M.V.; Grishutin, S.G.; Gusakov, A.V.; Okunev, O.N.; Sinitsyn, A.P. Isolation and properties of pectinases from the fungus Aspergillus japonicus (2003), Biochemistry (Moscow), 68, 559-569.
[Afifi 2002] Afifi, A.F.; Fawzi, E.M.; Foaad, M.A. Purification and characterization of a pectin lyase produced by Curvularia inaequalis NRRL 13884 on orange peels waste, solid state culture (2002), Ann. Microbiol., 52, 287-297.
[Naidu 2003] Naidu, G.S.N.; Panda, T. Studies on pH and thermal deactivation of pectolytic enzymes from Aspergillus niger (2003), Biochem. Eng. J., 16, 57-67.
[Sanchez-Torres 2003] Sanchez-Torres, P.; Visser, J.; Benen, J.A. Identification of amino acid residues critical for catalysis and stability in Aspergillus niger family 1 pectin lyase A (2003), Biochem. J., 370, 331-337.
[Gusakov 2002] Gusakov, A.V.; Markov, A.V.; Grishutin, S.G.; Semenova, M.V.; Kondratyeva, E.G.; Sinitsyn, A.P. Viscometric method for assaying of total endodepolymerase activity of pectinases (2002), Biochemistry (Moscow), 67, 676-682.
[Nguyen 2002] Nguyen, H.A.; Kaneko, J.; Kamio, Y. Temperature-dependent production of carotovoricin Er and pectin lyase in phytopathogenic Erwinia carotovora subsp. carotovora Er (2002), Biosci. Biotechnol. Biochem., 66, 444-447.
[Papi 2003] Papi, R.; Kyriakidis, D. Overexpression of the pectin lyase gene of Pseudomonas marginalis in Escherichia coli and purification of the active enzyme (2003), Biotechnol. Appl. Biochem., 37, 187-194.
[Taragano 2001] Taragano, V.M.; Pilosof, A.M.R. Calorimetric studies on dry pectinlyase preparations: impact of glass transition on inactivation kinetics (2001), Biotechnol. Prog., 17, 775-777.
[Naidu 1999] Naidu, G.S.N.; Panda, T. Performance of pectolytic enzymes during hydrolysis of pectic substances under assay conditions: a statistical approach (1999), Enzyme Microb. Technol., 25, 116-124.
[van Alebeek 2002] van Alebeek, G.J.; Christensen, T.M.; Schols, H.A.; Mikkelsen, J.D.; Voragen, A.G. Mode of action of pectin lyase A of Aspergillus niger on differently C(6)-substituted oligogalacturonides (2002), J. Biol. Chem., 277, 25929-25936.
[Kitamoto 2001] Kitamoto, N.; Yoshino-Yasuda, S.; Ohmiya, K.; Tsukagoshi, N. A second pectin lyase gene (pel2) from Aspergillus oryzae KBN616: its sequence analysis and overexpression, and characterization of the gene products (2001), J. Biosci. Bioeng., 91, 378-381.
[Sakiyama 2001] Sakiyama, C.C.; Paula, E.M.; Pereira, P.C.; Borges, A.C.; Silva, D.O. Characterization of pectin lyase produced by an endophytic strain isolated from coffee cherries (2001), Lett. Appl. Microbiol., 33, 117-121.
[Kemenova 2000] Kemenova, V.A.; Bravova, G.B.; Sinitsina, O.A.; Demina, N.B.; Bykov, V.A.; Kataeva, N.N. Biochemical properties of a pectinliase enzyme preparation (2000), Pharm. Chem. J., 34, 393-394.
[Martins 2002] Martins, E.S.; Silva, D.; Da Silva, R.; Gomes, E. Solid state production of thermostable pectinases from thermophilic Thermoascus aurantiacus (2002), Process Biochem., 37, 949-954.
[Kashyap 2000] Kashyap, D.R.; Chandra, S.; Kaul, A.; Tewari, R. Production, purification and characterization of pectinase from a Bacillus sp. DT7 (2000), World J. Microbiol. Biotechnol., 16, 277-282.
[Nakagawa 2005] Nakagawa, T.; Nagaoka, T.; Miyaji, T.; Tomizuka, N. A cold-active pectin lyase from the psychrophilic and basidiomycetous yeast Cystofilobasidium capitatum strain PPY-1 (2005), Biotechnol. Appl. Biochem., 42, 193-196.
[Yadav 2004] Yadav, S.; Shastri, N.V. Partial purification of an extracellular pectin lyase from a strain of Aspergillus niger (2004), Indian J. Microbiol., 44, 201-204.
[Ortega 2004] Ortega, N.; De Diego, S.; Rodriguez-Nogales, J.M.; Perez-Mateos, M.; Busto, M.D. Kinetic behaviour and thermal inactivation of pectinlyase used in food processing (2004), Int. J. Food Sci. Technol., 39, 631-639.
[Semenova 2006] Semenova, M.V.; Sinitsyna, O.A.; Morozova, V.V.; Fedorova, E.A.; Gusakov, A.V.; Okunev, O.N.; Sokolova, L.M.; Koshelev, A.V.; Bubnova, T.V.; Vinetskii, Y.P.; Sinitsyn, A.P. Use of a preparation from fungal pectin lyase in the food industry (2006), Appl. Biochem. Microbiol., 42, 598-602.
[Gummadi 2006a] Gummadi, S.N.; Kumar, D.S. Optimization of chemical and physical parameters affecting the activity of pectin lyase and pectate lyase from Debaryomyces nepalensis: a statistical approach (2006), Biochem. Eng. J., 30, 130-137.
[Sinitsyna 2007] Sinitsyna, O.A.; Fedorova, E.A.; Semenova, M.V.; Gusakov, A.V.; Sokolova, L.M.; Bubnova, T.M.; Okunev, O.N.; Chulkin, A.M.; Vavilova, E.A.; Vinetsky, Y.P.; Sinitsyn, A.P. Isolation and characterization of extracellular pectin lyase from Penicillium canescens (2007), Biokhimiya, 72, 565-571.
[Yadav 2007] Yadav, S.; Shastri, N.V. Purification and properties of an extracellular pectin lyase produced by the strain of Penicillium oxalicum in solid-state fermentation (2007), Indian J. Biochem. Biophys., 44, 247-251.
[Hamdy 2006] Hamdy, H.S. Purification and characterization of the pectin lyase secreted within the macerating fluid of Rhizopus oryzae (Went & Prinsen Geerlings) grown on orange peel (2006), Indian J. Biotechnol., 5, 284-291.
[Adejuwon 2007a] Adejuwon, A.O.; Olutiola, P.O. Pectin lyase activity in culture medium of Lasiodiplodia theobromae (2007), J. Plant Sci., 2, 334-340.
[Adejuwon 2007b] Adejuwon, A.O.; Olutiola, P.O. Pectin lyase activity in culture filtrate of Penicillium species (2007), J. Plant Sci., 2, 347-352.
[Babu 2006] Babu, K.J.; Reddy, S.M. Intraspecific variation among three isolates of Syncephalastrum racemosum in production of pectin lyases (2006), Proc. Natl. Acad. Sci. USA, 76, 165-170.
[Yadav 2008a] Yadav, S.; Yadav, P.K.; Yadav, D.; Yadav, K.D. Purification and characterization of pectin lyase produced by Aspergillus terricola and its application in retting of natural fibers (2008), Appl. Biochem. Biotechnol., 159, 270-283.
[Delattre 2008] Delattre, C.; Michaud, P.; Vijayalakshmi, M.A. New monolithic enzymatic micro-reactor for the fast production and purification of oligogalacturonides (2008), J. Chromatogr. B, 861, 203-208.
[Yadav 2008b] Yadav, S.; Yadav, P.K.; Yadav, D.; Yadav, K.D. Purification and characterization of an alkaline pectin lyase from Aspergillus flavus (2008), Process Biochem., 43, 547-552.
[Fawzi 2009] Fawzi, E. Purification and characterization of the pectin lyase and protease produced by Penicillium velutinum grown on Eichhornia crassipes under solid state fermentation (2009), Ann. Microbiol., 59, 755-761.
[Pedrolli 2009] Pedrolli, D.; Carmona, E. Pectin lyase from Aspergillus giganteus: Comparative study of productivity of submerged fermentation on citrus pectin and orange waste (2009), Appl. Biochem. Microbiol., 45, 610-616.
[Yadav 2009a] Yadav, S.; Yadav, P.K.; Yadav, D.; Yadav, K.D. Purification and characterization of pectin lyase secreted by Penicillium citrinum (2009), Biochemistry (Moscow), 74, 800-806.
[Yadav 2009b] Yadav, S.; Yadav, P.; Yadav, D.; Yadav, K. Pectin lyase: A review (2009), Process Biochem., 44, 1-10.
[Pedrolli 2010] Pedrolli, D.B.; Carmona, E.C. Pectin lyase from Aspergillus giganteus: comparative study of productivity of submerged fermentation on citrus pectin and orange waste (2010), Prikl. Biokhim. Mikrobiol., 45, 677-683.
[Nadaroglu 2010] Nadaroglu, H.; Taskin, E.; Adiguezel, A.; Guelluece, M.; Demir, N. Production of a novel pectin lyase from Bacillus pumilus (P9), purification and characterisation and fruit juice application (2010), Rom. Biotechnol. Lett., 15, 5167-5176.
[Li 2012] Li, Z.; Bai, Z.; Zhang, B.; Li, B.; Jin, B.; Zhang, M.; Lin, F.; Zhang, H. Purification and characterization of alkaline pectin lyase from a newly isolated Bacillus clausii and its application in elicitation of plant disease resistance (2012), Appl. Biochem. Biotechnol., 167, 2241-2256.
[Lara-Marquez 2011] Lara-Marquez, A.; Zavala-Paramo, M.G.; Lopez-Romero, E.; Calderon-Cortes, N.; Lopez-Gomez, R.; Conejo-Saucedo, U.; Cano-Camacho, H. Cloning and characterization of a pectin lyase gene from Colletotrichum lindemuthianum and comparative phylogenetic/structural analyses with genes from phytopathogenic and saprophytic/opportunistic microorganisms (2011), BMC Microbiol., 11, 260.
[Sathiyaraj 2011] Sathiyaraj, G.; Srinivasan, S.; Kim, H.B.; Subramaniyam, S.; Lee, O.R.; Kim, Y.J.; Yang, D.C. Screening and optimization of pectin lyase and polygalacturonase activity from ginseng pathogen Cylindrocarpon destructans (2011), Braz. J. Microbiol., 42, 794-806.
[Amid 2014] Amid, M.; Manap, M.Y.; Zohdi, N. Purification and characterisation of thermo-alkaline pectinase enzyme from Hylocereus polyrhizus (2014), Eur. Food Res. Technol., 239, 21-29.
[Perez-Fuentes 2014] Perez-Fuentes, C.; Cristina Ravanal, M.; Eyzaguirre, J. Heterologous expression of a Penicillium purpurogenum pectin lyase in Pichia pastoris and its characterization (2014), Fungal Biol., 118, 507-515.
[Yadav 2012] Yadav, S.; Dubey, A.K.; Anand, G.; Yadav, D. Characterization of a neutral pectin lyase produced by Oidiodendron echinulatum MTCC 1356 in solid state fermentation (2012), J. Basic Microbiol., 52, 713-720.
[Yadav 2014] Yadav, S.; Dubey, A.K.; Anand, G.; Yadav, D. Purification and characterization of pectin lyase secreted by Aspergillus flavus MTCC 10938 (2014), Prikl. Biokhim. Mikrobiol., 49, 396-401.
[Poturcu 2017] Poturcu, K.; Ozmen, I.; Biyik, H. Characterization of an alkaline thermostable pectin lyase from newly isolated Aspergillus niger _WHAK1 and its application on fruit juice clarification (2017), Arab. J. Sci. Eng., 42, 19-29 .
[Yadav 2017] Yadav, S.; Maurya, S.; Anand, G.; Dwivedi, R.; Yadav, D. Purification and characterization of a highly alkaline pectin lyase from Fusarium lateritum MTCC 8794 (2017), Biologia, 72, 245-251 .
[Pili 2018] Pili, J.; Danielli, A.; Nyari, N.L.; Zeni, J.; Cansian, R.L.; Backes, G.T.; Valduga, E. Biotechnological potential of agro-industrial waste in the synthesis of pectin lyase from Aspergillus brasiliensis (2018), Food Sci. Technol. Int., 24, 97-109 .
[Xu 2015] Xu, S.X.; Qin, X.; Liu, B.; Zhang, D.Q.; Zhang, W.; Wu, K.; Zhang, Y.H. An acidic pectin lyase from Aspergillus niger with favourable efficiency in fruit juice clarification (2015), Lett. Appl. Microbiol., 60, 181-187 .